lncRNA: 7SL (RNA component of signal recognition particle 7SL1)
Species: Homo sapiens
Database: OmniPath curated lncRNA targets

Targets, direction not stated (4):
- SRP54 (signal recognition particle 54): LncRNADisease; PMID 1702385
- SRP19 (signal recognition particle 19): LncRNADisease; PMID 2460823
- UCN2 (urocortin 2): lncrnadb; PMID 6196367
- APOBEC3F (apolipoprotein B mRNA editing enzyme catalytic subunit 3F): LncRNADisease; PMID 18067920
